MNXR169483: reaction in the MetaNetX namespace

Reaction: reduced [NADPH--hemoprotein reductase] (MNXM1090405) + 1-(9Z-octadecenoyl)-sn-glycero-3-phosphocholine (MNXM728252) + O2 (MNXM735438) = oxidized [NADPH--hemoprotein reductase] (MNXM1090406) + 1-[(9S,10R)-epoxy-octadecanoyl]-sn-glycero-3-phosphocholine (MNXM163080) + H2O (WATER)
Not balanced or not checked.

The same reaction in each source database:
- Rhea 50324: 1-(9Z-octadecenoyl)-sn-glycero-3-phosphocholine + reduced [NADPH--hemoprotein reductase] + O2 = 1-[(9S,10R)-epoxy-octadecanoyl]-sn-glycero-3-phosphocholine + oxidized [NADPH--hemoprotein reductase] + H2O + H(+)
